# Fructose-1,6-bisphosphatase 1 (gene FBP1, UniProt P09467, HMDBP00803, locus 9q22.3); also called D-fructose-1,6-bisphosphate 1-phosphohydrolase 1, FBPase 1

Organism: Homo sapiens
EC: 3.1.3.11
Location: Cytoplasmic
General function: Involved in phosphoric ester hydrolase activity
Domains: FBPase (PF00316)

## Reactions
reaction R00762 (experimental data)
reaction R04780 (experimental data)

## Associated metabolites
Fructose 6-phosphate; Fructose 1,6-bisphosphate; Phosphate; Water; Beta-D-Fructose 6-phosphate

## Pathways
Fructose and mannose metabolism (map00051); Fructose and mannose metabolism (map00051); Fructose intolerance, hereditary (SMP00725); Fructose-1,6-diphosphatase deficiency (SMP00562); Fructosuria (SMP00561); gluconeogenesis; Glucose-6-phosphate dehydrogenase deficiency (SMP00518); Glycogen Storage Disease Type 1A (GSD1A) or Von Gierke Disease (SMP00374); Glycogenosis, Type IA. Von gierke disease (SMP00581); Glycogenosis, Type IB (SMP00573); Glycogenosis, Type IC (SMP00574); Glycolysis / Gluconeogenesis (map00010); Glycolysis / Gluconeogenesis (map00010); Insulin signaling pathway (map04910); Pentose phosphate pathway (map00030); pentose phosphate pathway; Phosphoenolpyruvate carboxykinase deficiency 1 (PEPCK1) (SMP00560); Ribose-5-phosphate isomerase deficiency (SMP00519); Transaldolase deficiency (SMP00520); Triosephosphate isomerase (SMP00563)

## Gene Ontology
Biological process: small molecule metabolic process; cellular response to insulin stimulus; gluconeogenesis; protein homotetramerization; regulation of gluconeogenesis; cellular response to drug; fructose metabolic process; negative regulation of cell growth; cellular response to magnesium ion; fructose 6-phosphate metabolic process; negative regulation of glycolysis; negative regulation of Ras protein signal transduction
Cellular component: cytosol
Function: phosphoric ester hydrolase activity; hydrolase activity; catalytic activity; hydrolase activity, acting on ester bonds
Molecular function: fructose 1,6-bisphosphate 1-phosphatase activity; metal ion binding; monosaccharide binding; AMP binding
Process: metabolic process; carbohydrate metabolic process; primary metabolic process

## References
PMID 15489334, PMID 15164053, PMID 2842796, PMID 8387495, PMID 8135811, PMID 7558035, PMID 10222032, PMID 7589895, PMID 8382525, PMID 7809062, PMID 16446092, PMID 16442285, PMID 18650089, PMID 9382095, PMID 12126934